malate-oxaloacetate shuttle I

Organisms with evidence: Arabidopsis thaliana, Solanum tuberosum, Triticum aestivum
Source: PlantCyc 17.0

Reactions in order:
1. oxaloacetate [out] => oxaloacetate [in] (RXN-13407)
   enzyme: oxaloacetate/malate antiporter [Triticum aestivum], gene not recorded; evidence: PMID 14671011. Note: When adding malate into purified wheat mitochondria, an efflux of oxaloacetate was observed. The efflux was inhibited by adding nonpenetrant phenylsuccinate or butylmalonate to the assay, which indicated the existence of an oxaloacetate/malate antiporter in mitochondrial membrane.
   follows step 3
2. (S)-malate [in] => (S)-malate [out] (TRANS-RXN-224)
   enzyme: malate/oxaloacetate antiporter [Triticum aestivum], gene not recorded; evidence: PMID 14671011. Note: When adding malate into purified wheat mitochondria, an efflux of oxaloacetate was observed. The efflux was inhibited by adding nonpenetrant phenylsuccinate or butylmalonate to the assay, which indicated the existence of an oxaloacetate/malate antiporter in mitochondrial membrane.
   follows step 3
3. (S)-malate + NAD+ <=> oxaloacetate + NADH + H+ (EC 1.1.1.37; MALATE-DEH-RXN)
   enzyme: malate dehydrogenase [Arabidopsis thaliana], encoded by pNAD-MDH (AT3G47520); located in chloroplast; evidence: PMID 9774405. Note: The protein encoded by the Arabidopsis thaliana MDH gene was expressed in E. coli. Crude extracts were shown to have malate dehydrogenase activity. The protein was shown to be found in chloroplasts.
   enzyme: malate dehydrogenase (NAD) [Arabidopsis thaliana], encoded by pNAD-MDH (AT3G47520); located in chloroplast; evidence: PMID 9774405. Note: The protein encoded by the Arabidopsis thaliana MDH gene was expressed in E. coli. Crude extracts were shown to have malate dehydrogenase activity. The protein was shown to be found in chloroplasts.
   enzyme: malate dehydrogenase [Arabidopsis thaliana], encoded by mMDH1 (AT1G53240); located in mitochondrion; evidence: PMID 20876337. Note: mMDH1 is one of two mitochondrial malate dehydrogenases in Arabidopsis thaliana, based on a mutant analysis that shows a 30% reduction in total leaf malate dehydrogenase activity in mmdh1-2 mutants. In addition, an mmdh1-2 mmdh2-1 double mutant has 40% lower levels of leaf malate dehydrogenase activity suggesting that both mMDH1 and mMDH2 are active malate dehydrogenases in Arabidopsis. The larger contribution of mMDH1 to the malate dehydrogenase activity is consistent with it being the major isoform found in mitochondria according to proteomic analyses [PMID 18385124, 11743115]. The activity of this enzyme was additionally demonstrated when reintroduction of 35S:mMDH1 into the double mutant restored whole leaf malate dehydrogenase activity. The exclusive mitochondrial localization of these two MDH family members is further supported by the observation thatmmdh1-2 mmdh2-1 double mutants have no detectable mitochondrial malate dehydrogenase activity. They have several other abnormalities, such as slow growth, reduced mitochondrial oxidation, and reduced net carbon dioxide assimilation. Some aspects of the mmdh1-2 mmdh2-1 double mutant's phenotype indicate that the mMDHs in Arabidopsis may act primarily on OAA to promote malate formation in vivo.
   enzyme: malate dehydrogenase (NAD) [Medicago sativa], encoded by cMDH
   enzyme: malate dehydrogenase [Triticum aestivum], encoded by cyMDH
   enzyme: malate dehydrogenase [Arabidopsis thaliana], encoded by PMDH1 (AT2G22780); located in peroxisome; evidence: PMID 17376163. Note: The cDNA encoding a peroxisomal malate dehydrogenase (PMDH1) was identified and characterized in Arabidopsis thaliana. It could be demonstrated that the enzyme is involved in fatty acid β-oxidation through providing NAD to the enzymatic conversion of fatty acyl CoA to acetyl CoA. The enzyme does not participate directly in the glyoxylate cycle as previously discussed.
   enzyme: malate dehydrogenase [Arabidopsis thaliana], encoded by mMDH2 (AT3G15020); located in mitochondrion; evidence: PMID 20876337. Note: mMDH2 is one of two mitochondrial malate dehydrogenases in Arabidopsis thaliana. Although an mdh2-1 mutant does not have an obviously aberrant phenotype, an mmdh1-2 mmdh2-1 double mutant has lower levels of leaf malate dehydrogenase activity (40% reduction) compared to an mmdh1-2 mutant (30% reduction), suggesting that both mMDH1 and mMDH2 are active malate dehydrogenases in Arabidopsis. The larger contribution of mMDH1 to the malate dehydrogenase activity is consistent with it being the major isoform found in mitochondria according to proteomic analyses [PMID 18385124, 11743115]. The exclusive mitochondrial localization of these two MDH family members is further supported by the observation thatmmdh1-2 mmdh2-1 double mutants have no detectable mitochondrial malate dehydrogenase activity. They have several other abnormalities, such as slow growth, reduced mitochondrial oxidation, and reduced net carbon dioxide assimilation. Some aspects of the mmdh1-2 mmdh2-1 double mutant's phenotype indicate that the mMDHs in Arabidopsis may act primarily on OAA to promote malate formation in vivo.
   enzyme: malate dehydrogenase (NAD) [Spinacia oleracea], gene not recorded
   enzyme: malate dehydrogenase (NAD) [Amaranthus cruentus], gene not recorded
   enzyme: malate dehydrogenase [Arabidopsis thaliana], encoded by PMDH2 (AT5G09660); located in peroxisome; evidence: PMID 17376163. Note: The cDNA encoding a peroxisomal malate dehydrogenase (PMDH2) was identified and characterized in Arabidopsis thaliana. It could be demonstrated that the enzyme is involved in fatty acid β-oxidation through providing NAD to the enzymatic conversion of fatty acyl CoA to acetyl CoA. The enzyme does not participate directly in the glyoxylate cycle as previously discussed.
   follows step 1

Genes (7): pNAD-MDH, mMDH1, cMDH, cyMDH, PMDH1, mMDH2, PMDH2

Identifier: PWY-7047
Pathway class: Malate-oxaloacetate Shuttle
References: PMID 14671011, 15388227, 11773530

Summary:
Several shuttles exit in cells to transfer and balance reducing equivalents, NAD(P)/NAD(P)H, between different subcellular locations where the reducing equivalents are necessary for different metabolism to continue. Such shuttles include the G3P suttle, the malate/aspartate shuttle, and the malate/oxaloacetate shuttle (depicted here). This pathway transports reducing equivalent (NAD/NADH) between the cytosol and the mitochondrion, and involves a cytosolic malate dehydrogenase (MDH) [PMID 15388227], an oxaloacetate/malate antiporter in the mitochondrial membrane [PMID 14671011], and a mitochondrial MDH [PMID 11773530]. In the cytosol, oxaloacetate is reduced to malate by electrons from NADH. Malate is then transported into the mitochondrial matrix via an oxaloacetate/malate antiporter. Inside the mitochondrion, malate is oxidized by NAD+ back to oxaloacetate forming NADH. Oxaloacetate is transported back to the cytosol by the oxaloacetate/malate antiporter. In this way, NADH is transferred from cytosol into mitochondria. The existing of such a shuttle has been reported in wheat and potato [PMID 14671011]. It was shown that in the wheat or potato mitochondria, at low physiological NADH concentrations, the malate/oxaloacetate shuttle operated at a high efficiency, with a rate limited by the oxaloacetate/malate antiporter, whereas the presence of either malate/aspartate or G3P shuttle was not observed.
